MNXR123643: RXN3O-54.c

Reaction: S-adenosyl-L-homocysteine + H(+) + 5-methoxy-2-methyl-3-(all-trans-hexaprenyl)benzene-1,4-diol = S-adenosyl-L-methionine + 2-methoxy-6-(all-trans-hexaprenyl)benzene-1,4-diol
Mass and charge balanced.
Compounds:
- S-adenosyl-L-homocysteine (MNXM1102167; chebi:57856), C14H20N6O5S, charge 0, SMILES NC1=NC=NC2=C1N=CN2[C@@H]1O[C@H](CSCC[C@H]([NH3+])C(=O)[O-])[C@@H](O)[C@H]1O
- H(+) (MNXM1; mnx:PROTON), H, charge 1, SMILES [H+]
- 5-methoxy-2-methyl-3-(all-trans-hexaprenyl)benzene-1,4-diol (MNXM738175; chebi:61473), C38H58O3, charge 0, SMILES COC1=C(O)C(C/C=C(\C)CC/C=C(\C)CC/C=C(\C)CC/C=C(\C)CC/C=C(\C)CCC=C(C)C)=C(C)C(O)=C1
- S-adenosyl-L-methionine (MNXM1363767; chebi:59789), C15H23N6O5S, charge 1, SMILES C[S+](CC[C@H]([NH3+])C(=O)[O-])C[C@H]1O[C@@H](N2C=NC3=C2N=CN=C3N)[C@H](O)[C@@H]1O
- 2-methoxy-6-(all-trans-hexaprenyl)benzene-1,4-diol (MNXM5473; chebi:61472), C37H56O3, charge 0, SMILES COC1=C(O)C(C/C=C(\C)CC/C=C(\C)CC/C=C(\C)CC/C=C(\C)CC/C=C(\C)CCC=C(C)C)=CC(O)=C1
EC numbers: 2.1.1.201 (2-methoxy-6-polyprenyl-1,4-benzoquinol methylase)

The same reaction in each source database:
- MetaCyc RXN3O-54: S-adenosyl-L-methionine + 2-all trans-hexaprenyl-6-methoxyhydroquinone => H+ + 2-all-trans-hexaprenyl-6-methoxy-3-methyl-1,4-benzoquinol + S-adenosyl-L-homocysteine
- Rhea 44752: 2-methoxy-6-(all-trans-hexaprenyl)benzene-1,4-diol + S-adenosyl-L-methionine = 5-methoxy-2-methyl-3-(all-trans-hexaprenyl)benzene-1,4-diol + S-adenosyl-L-homocysteine + H(+)
- ModelSEED rxn22108 (RXN3O-54.c): S-Adenosyl-L-methionine + 2-methoxy-6-all trans-hexaprenyl-2-methoxy-1,4-benzoquinol = S-Adenosyl-homocysteine + H+ + 2-hexaprenyl-3-methyl-6-methoxy-1,4-benzoquinol
